KASH5 (coiled-coil domain containing 155)
Signalling relations curated in SPIKE. Organism: Homo sapiens.

- Interacts with: CCDC87 (Y2H) [PMID 16189514]